Reaction: H2O + Nicotinamide nucleotide <-> NH3 + Nicotinate D-ribonucleotide (SABIO-RK)
Pathways: Metabolic pathways; Nicotinate and Nicotinamide metabolism; Nitrogen metabolism
KEGG Reaction: R02322